ZYG11B
Organism: Homo sapiens

Complexes listed under this subunit:
1. ZYG11B x2 [PDB; PDB:7xv7, PDB:7xyw, PDB:7xyv, PDB:7ep0, PDB:7ep2, PDB:7ep1, PDB:7xyx]